Regulon: PreQ1 regulon
Organism: Clostridium difficile 630
Source: RegPrecise 3
Regulator type: RNA regulatory element
Size: 2 genes in 1 operons
Method: comparative genomics reconstruction; positions are relative to the first gene's start codon
Biological process: Queuosine biosynthesis
Effector: Pre-queuosine1
Regulator family: RF00522
Regulog: PreQ1 - Clostridiaceae

Regulated operons:
Operon iunH-qrtT
  Element: CTGTACTTGTTCGAG... at -143 (score 44.3)
  iunH (CD1682): preQ1-regulated inosine-uridine nucleoside hydrolase (EC 3.2.2.1)
  qrtT (CD1683): Substrate-specific component STY3230 of queuosine-regulated ECF transporter
